Organism: Homo sapiens

Regulation collected from pathway and interaction resources:
KIT (Mast/stem cell growth factor receptor Kit) activates [this gene product] [CancerCellMap, Cui2007, HPRD, NetPath, PhosphoPoint, Wang; PMID 12646235, 14981116]
MYC (Myc proto-oncogene protein) inhibits [this gene product] [SPIKE; PMID 17093053]
FOXP3 (Forkhead box protein P3) regulates transcription of [this gene product] [HTRIdb; PMID 20554955]
hsa-miR-1246 targets the mRNA of [this gene product] [miRTarBase; PMID 31492150]
Binding partners, no direction known: RPS6KA3 [HINT, IntAct; PMID 37149146, 32814053]; SPG21 [HuRI, IntAct; PMID 25416956, 31515488, 32296183]; SQSTM1 [HINT, InnateDB; PMID 19822672, 30771306]; ZDHHC17 [HINT, IntAct, Lit-BM-17; PMID 33961781, 24705354]

Intercellular roles and location: intracellular, plasma membrane, transmembrane, transmembrane predicted
NetPath pathways: Kit Receptor

Target: SPRED2
Identifier: Q7Z698
Protein name: Sprouty-related, EVH1 domain-containing protein 2